brexpiprazole
Mus musculus, Comparative Toxicogenomics Database, MeSH C000591922

Effects on cell and tissue processes:
- brexpiprazole results in decreased cholesterol biosynthetic process, in Neural Stem Cells, Cell Line, Tumor (PMID 29698737)
- [brexpiprazole results in decreased cholesterol biosynthetic process] which results in increased abundance of 7-dehydrocholesterol, in Neural Stem Cells, Cell Line, Tumor (PMID 29698737)
